Pathway figure: Growth hormone-mediated JAK/STAT signal transduction
Paper: Growth hormone axis in chronic kidney disease. Shefali Mahesh, et al. Pediatr Nephrol. 2008;23(1):41-48. PMC2100434, F2
Text mining of the figure suggests these Homo sapiens genes: JAK2, SOCS2, GHR

Caption: Growth hormone-mediated JAK/STAT signal transduction. GH activates several signaling pathways via JAK2, including the JAK/STAT pathway [, ]. Binding of GH to its receptor (GHR) activates JAK2, which then self-phosphorylates. This is followed by phosphorylation of the GHR and, subsequently, STAT 1a, STAT 3, STAT 5a, and STAT 5b, members of a larger family of cytoplasmic transcription factors. These phosphorylated STATs form dimers that enter the nucleus, where they bind to specific DNA sequences and activate their target genes, IGF-1 and some suppressors of cytokine signaling (SOCS). Deletion of STAT5 expression leads to retarded body growth, and STAT5b is required for GH-mediated IGF-1 gene expression. In renal failure phosphorylation of JAK2 and the downstream signaling molecules STAT5, STAT3, and STAT1 is impaired, as are the nuclear levels of phosphorylated STAT proteins. This important cause of uremic GH resistance may result, in part, from up-regulation of SOCS2 and SOCS3 expression with suppressed GH signaling and also from increased protein tyrosine phosphatase activity, with enhanced dephosphorylation and deactivation of the signaling proteins. Reprinted from [] with permission
